[sulfur-carrier protein ThiS]-C-terminal Gly-Gly (cpd42410) in ModelSEED biochemistry

Formed in:
- 1-deoxy-D-xylulose5-phosphate + Iminoglycine + [sulfur-carrier protein ThiS]-C-terminal Gly-NH-CH2-C(O)SH <=> 2 H2O + 2 H+ + 2-[(2R,5Z)-2-Carboxy-4-methylthiazol-5(2H)-ylidene]ethyl phosphate + [sulfur-carrier protein ThiS]-C-terminal Gly-Gly (rxn49765)
Consumed in:
- ATP + H+ + [sulfur-carrier protein ThiS]-C-terminal Gly-Gly <=> PPi + [sulfur-carrier protein ThiS]-C-terminal Gly-Gly-AMP (rxn51711)